Pathway figure: Diagram depicts the Aryl hydrocarbon receptor (AhR) signaling pathway, starting with the cytoplasmic retention of inactive AhR in a complex with heat shock protein 90 (HSP90), X-associated protein 2 (XAP2), and p23
Paper: Deciphering the metabolic landscape of colorectal cancer through the lens of AhR-mediated intestinal inflammation. Jasmine Swain, et al. Discov Oncol. 2025 Dec;16(NA). PMC11889322, F3
Possible Homo sapiens genes, matched automatically to the figure's text: AHR, PAH, ARNT, CYP1A1, CYP1B1, AHRR

Caption: The diagram depicts the Aryl hydrocarbon receptor (AhR) signaling pathway, starting with the cytoplasmic retention of inactive AhR in a complex with heat shock protein 90 (HSP90), X-associated protein 2 (XAP2), and p23. Upon ligand binding, whether exogenous or endogenous, AhR is activated, dissociates from the complex, and translocates to the nucleus. Within the nucleus, AhR associates with AhR nuclear translocator (ARNT) to form a heterodimer that binds to xenobiotic response elements (XREs) for the regulation of target gene transcription. Feedback mechanisms, such as AhR repressor (AhRR) -mediated inhibition and ligand metabolism via cytochrome P450 (CYP) enzymes, regulate the pathway. The diagram also shows how AhR interacts with pathways such as Nuclear factor kappa B (NF-κB) and hypoxia-inducible factor 1-alpha (HIF-1α), showing its part in cancer progression, immune system regulation, and detoxification
